L-lysine biosynthesis via DAP pathway in Shewanella sp. (strain W3-18-1)

Class: Amino-acid biosynthesis

Sub-pathway: (S)-tetrahydrodipicolinate from L-aspartate
Step 3 of 4: 4-hydroxy-tetrahydrodipicolinate synthase, gene dapA (Sputw3181_2323), UniProt A1RKF2, EC 4.3.3.7
  L-aspartate 4-semialdehyde + pyruvate = (2S,4S)-4-hydroxy-2,3,4,5-tetrahydrodipicolinate + H2O + H(+) [RHEA:34171]
  Location: Cytoplasm
  Evidence for the pathway: by sequence model
Step 4 of 4: 4-hydroxy-tetrahydrodipicolinate reductase, gene dapB (Sputw3181_1001), UniProt A1RGQ6, EC 1.17.1.8
  (S)-2,3,4,5-tetrahydrodipicolinate + NAD(+) + H2O = (2S,4S)-4-hydroxy-2,3,4,5-tetrahydrodipicolinate + NADH + H(+) [RHEA:35323]
  (S)-2,3,4,5-tetrahydrodipicolinate + NADP(+) + H2O = (2S,4S)-4-hydroxy-2,3,4,5-tetrahydrodipicolinate + NADPH + H(+) [RHEA:35331]
  Location: Cytoplasm
  Function: Catalyzes the conversion of 4-hydroxy-tetrahydrodipicolinate (HTPA) to tetrahydrodipicolinate.
  Evidence for the pathway: by sequence model

Sub-pathway: LL-2,6-diaminopimelate from (S)-tetrahydrodipicolinate (succinylase route)
Step 1 of 3: 2,3,4,5-tetrahydropyridine-2,6-dicarboxylate N-succinyltransferase, gene dapD (Sputw3181_2758), UniProt A1RLN0, EC 2.3.1.117
  (S)-2,3,4,5-tetrahydrodipicolinate + succinyl-CoA + H2O = (S)-2-succinylamino-6-oxoheptanedioate + CoA [RHEA:17325]
  Location: Cytoplasm
  Evidence for the pathway: by sequence model
Step 3 of 3: Succinyl-diaminopimelate desuccinylase, gene dapE (Sputw3181_1888), UniProt A1RJ78, EC 3.5.1.18
  N-succinyl-(2S,6S)-2,6-diaminopimelate + H2O = (2S,6S)-2,6-diaminopimelate + succinate [RHEA:22608]
  Cofactors: Zn(2+), Co(2+)
  Evidence for the pathway: by sequence model

Sub-pathway: DL-2,6-diaminopimelate from LL-2,6-diaminopimelate
Step 1 of 1: Diaminopimelate epimerase, gene dapF (Sputw3181_3721), UniProt A1RPD2, EC 5.1.1.7
  (2S,6S)-2,6-diaminopimelate = meso-2,6-diaminopimelate [RHEA:15393]
  Location: Cytoplasm
  Function: Catalyzes the stereoinversion of LL-2,6-diaminopimelate (L,L-DAP) to meso-diaminopimelate (meso-DAP), a precursor of L-lysine and an essential component of the bacterial peptidoglycan.
  Evidence for the pathway: by sequence model
